Ankrah2021 - Genome scale metabolic model of Drosophila gut microbe Acetobacter tropicalis (BioModels MODEL2002040004): Cardiolipin Biosynthesis
Organism: Acetobacter tropicalis
28 reactions and 4 genes.

reaction | equation | compartment | EC | gene rule | PMID
CDP-diacylglycerol synthetase (n-C12:0) | CTP + H+ + 1,2-didodecanoyl-sn-glycerol 3-phosphate <=> CDP-1,2-didodecanoylglycerol + Diphosphate | cytoplasm | 2.7.7.41 | AtDm6_0707 | -
Phosphatidylglycerol synthase (n-C12:0) | CDP-1,2-didodecanoylglycerol + Glycerol 3-phosphate <=> CMP + H+ + Phosphatidylglycerophosphate (didodecanoyl, n-C12:0) | cytoplasm | 2.7.8.5 | AtDm6_2878 | -
Phosphatidylglycerol phosphate phosphatase (n-C14:0) | H2O + Phosphatidylglycerophosphate (didodecanoyl, n-C12:0) => Phosphatidylglycerol (didodecanoyl, n-C12:0) + Phosphate | cytoplasm | 3.1.3.27 | AtDm6_3019 | -
Cardiolipin synthase (n-C12:0) | 2 Phosphatidylglycerol (didodecanoyl, n-C12:0) <=> cardiolipin (tetradodecanoyl, n-C12:0) + Glycerol | cytoplasm | 2.7.8.- | AtDm6_3006 | -
Cardiolipin synthase (n-C14:0) | 2 Phosphatidylglycerol (ditetradecanoyl, n-C14:0) <=> cardiolipin (tetratetradecanoyl, n-C14:0) + Glycerol | cytoplasm | 2.7.8.- | AtDm6_3006 | -
CLPNS141 | 2 Phosphatidylglycerol (ditetradec-7-enoyl, n-C14:1) <=> cardiolipin (tetratetradec-7-enoyl, n-C14:1) + Glycerol | cytoplasm | 2.7.8.- | AtDm6_3006 | -
Cardiolipin synthase (n-C16:0) | 2 Phosphatidylglycerol (dihexadecanoyl, n-C16:0) <=> cardiolipin (tetrahexadecanoyl, n-C16:0) + Glycerol | cytoplasm | 2.7.8.- | AtDm6_3006 | -
Cardiolipin synthase (n-C16:1) | 2 Phosphatidylglycerol (dihexadec-9-enoyl, n-C16:1) <=> cardiolipin (tetrahexadec-9-enoyl, n-C16:1) + Glycerol | cytoplasm | 2.7.8.- | AtDm6_3006 | -
Cardiolipin synthase (n-C18:0) | 2 Phosphatidylglycerol (dioctadecanoyl, n-C18:0) <=> cardiolipin (tetraoctadecanoyl, n-C18:0) + Glycerol | cytoplasm | 2.7.8.- | AtDm6_3006 | -
Cardiolipin synthase (n-C18:1) | 2 Phosphatidylglycerol (dioctadec-11-enoyl, n-C18:1) <=> cardiolipin (tetraoctadec-11-enoyl, n-C18:1) + Glycerol | cytoplasm | 2.7.8.- | AtDm6_3006 | -
CDP-diacylglycerol synthetase (n-C14:0) | CTP + H+ + 1,2-ditetradecanoyl-sn-glycerol 3-phosphate <=> CDP-1,2-ditetradecanoylglycerol + Diphosphate | cytoplasm | 2.7.7.41 | AtDm6_0707 | -
Phosphatidylglycerol synthase (n-C14:0) | CDP-1,2-ditetradecanoylglycerol + Glycerol 3-phosphate <=> CMP + H+ + Phosphatidylglycerophosphate (ditetradecanoyl, n-C14:0) | cytoplasm | 2.7.8.5 | AtDm6_2878 | -
Phosphatidylglycerol phosphate phosphatase (n-C14:0) | H2O + Phosphatidylglycerophosphate (ditetradecanoyl, n-C14:0) => Phosphatidylglycerol (ditetradecanoyl, n-C14:0) + Phosphate | cytoplasm | 3.1.3.27 | AtDm6_3019 | -
CDP-diacylglycerol synthetase (n-C14:1) | CTP + H+ + 1,2-ditetradec-7-enoyl-sn-glycerol 3-phosphate <=> CDP-1,2-ditetradec-7-enoylglycerol + Diphosphate | cytoplasm | 2.7.7.41 | AtDm6_0707 | -
Phosphatidylglycerol synthase (n-C14:1) | CDP-1,2-ditetradec-7-enoylglycerol + Glycerol 3-phosphate <=> CMP + H+ + Phosphatidylglycerophosphate (ditetradec-7-enoyl, n-C14:1) | cytoplasm | 2.7.8.5 | AtDm6_2878 | -
Phosphatidylglycerol phosphate phosphatase (n-C14:1) | H2O + Phosphatidylglycerophosphate (ditetradec-7-enoyl, n-C14:1) => Phosphatidylglycerol (ditetradec-7-enoyl, n-C14:1) + Phosphate | cytoplasm | 3.1.3.27 | AtDm6_3019 | -
CDP-diacylglycerol synthetase (n-C16:0) | CTP + H+ + 1,2-dihexadecanoyl-sn-glycerol 3-phosphate <=> CDP-1,2-dihexadecanoylglycerol + Diphosphate | cytoplasm | 2.7.7.41 | AtDm6_0707 | -
Phosphatidylglycerol synthase (n-C16:0) | CDP-1,2-dihexadecanoylglycerol + Glycerol 3-phosphate <=> CMP + H+ + Phosphatidylglycerophosphate (dihexadecanoyl, n-C16:0) | cytoplasm | 2.7.8.5 | AtDm6_2878 | -
Phosphatidylglycerol phosphate phosphatase (n-C16:0) | H2O + Phosphatidylglycerophosphate (dihexadecanoyl, n-C16:0) => Phosphatidylglycerol (dihexadecanoyl, n-C16:0) + Phosphate | cytoplasm | 3.1.3.27 | AtDm6_3019 | -
CDP-diacylglycerol synthetase (n-C16:1) | CTP + H+ + 1,2-dihexadec-9-enoyl-sn-glycerol 3-phosphate <=> CDP-1,2-dihexadec-9-enoylglycerol + Diphosphate | cytoplasm | 2.7.7.41 | AtDm6_0707 | -
Phosphatidylglycerol synthase (n-C16:1) | CDP-1,2-dihexadec-9-enoylglycerol + Glycerol 3-phosphate <=> CMP + H+ + Phosphatidylglycerophosphate (dihexadec-9-enoyl, n-C16:1) | cytoplasm | 2.7.8.5 | AtDm6_2878 | -
Phosphatidylglycerol phosphate phosphatase (n-C16:1) | H2O + Phosphatidylglycerophosphate (dihexadec-9-enoyl, n-C16:1) => Phosphatidylglycerol (dihexadec-9-enoyl, n-C16:1) + Phosphate | cytoplasm | 3.1.3.27 | AtDm6_3019 | -
CDP-diacylglycerol synthetase (n-C18:0) | CTP + H+ + 1,2-dioctadecanoyl-sn-glycerol 3-phosphate <=> CDP-1,2-dioctadecanoylglycerol + Diphosphate | cytoplasm | 2.7.7.41 | AtDm6_0707 | -
Phosphatidylglycerol synthase (n-C18:0) | CDP-1,2-dioctadecanoylglycerol + Glycerol 3-phosphate <=> CMP + H+ + Phosphatidylglycerophosphate (dioctadecanoyl, n-C18:0) | cytoplasm | 2.7.8.5 | AtDm6_2878 | -
Phosphatidylglycerol phosphate phosphatase (n-C18:0) | H2O + Phosphatidylglycerophosphate (dioctadecanoyl, n-C18:0) => Phosphatidylglycerol (dioctadecanoyl, n-C18:0) + Phosphate | cytoplasm | 3.1.3.27 | AtDm6_3019 | -
CDP-diacylglycerol synthetase (n-C18:1) | CTP + H+ + 1,2-dioctadec-11-enoyl-sn-glycerol 3-phosphate <=> CDP-1,2-dioctadec-11-enoylglycerol + Diphosphate | cytoplasm | 2.7.7.41 | AtDm6_0707 | -
Phosphatidylglycerol synthase (n-C18:1) | CDP-1,2-dioctadec-11-enoylglycerol + Glycerol 3-phosphate <=> CMP + H+ + Phosphatidylglycerophosphate (dioctadec-11-enoyl, n-C18:1) | cytoplasm | 2.7.8.5 | AtDm6_2878 | -
Phosphatidylglycerol phosphate phosphatase (n-C18:1) | H2O + Phosphatidylglycerophosphate (dioctadec-11-enoyl, n-C18:1) => Phosphatidylglycerol (dioctadec-11-enoyl, n-C18:1) + Phosphate | cytoplasm | 3.1.3.27 | AtDm6_3019 | -